Reaction: 7 malonyl-CoA (MNXM1106093) + 5 methylmalonyl-CoA (MNXM1107905) + (2S)-2-methylbutanoyl-CoA (MNXM1364163) + 21 H(+) (MNXM1) + 9 NADPH (MNXM738702) = 12 CO2 (MNXM13) + 9 NADP(+) (MNXM5) + 6,8a-Seco-6,8a-deoxy-5-oxoavermectin ''1a'' aglycone (MNXM6943) + 13 CoA (MNXM727276) + 6 H2O (WATER)
Mass and charge balanced.
Compounds:
- malonyl-CoA (MNXM1106093; chebi:57384), C24H33N7O19P3S, charge -5, SMILES CC(C)(COP(=O)([O-])OP(=O)([O-])OC[C@H]1O[C@@H](N2C=NC3=C2N=CN=C3N)[C@H](O)[C@@H]1OP(=O)([O-])[O-])[C@@H](O)C(=O)NCCC(=O)NCCSC(=O)CC(=O)[O-]
- methylmalonyl-CoA (MNXM1107905; chebi:59916), C25H35N7O19P3S, charge -5, SMILES CC(C(=O)[O-])C(=O)SCCNC(=O)CCNC(=O)[C@H](O)C(C)(C)COP(=O)([O-])OP(=O)([O-])OC[C@H]1O[C@@H](N2C=NC3=C2N=CN=C3N)[C@H](O)[C@@H]1OP(=O)([O-])[O-]
- (2S)-2-methylbutanoyl-CoA (MNXM1364163; chebi:88166), C26H40N7O17P3S, charge -4, SMILES CC[C@H](C)C(=O)SCCNC(=O)CCNC(=O)[C@H](O)C(C)(C)COP(=O)([O-])OP(=O)([O-])OC[C@H]1O[C@@H](N2C=NC3=C2N=CN=C3N)[C@H](O)[C@@H]1OP(=O)([O-])[O-]
- H(+) (MNXM1; mnx:PROTON), H, charge 1, SMILES [H+]
- NADPH (MNXM738702; chebi:57783), C21H26N7O17P3, charge -4, SMILES NC(=O)C1=CN([C@@H]2O[C@H](COP(=O)([O-])OP(=O)([O-])OC[C@H]3O[C@@H](N4C=NC5=C4N=CN=C5N)[C@H](OP(=O)([O-])[O-])[C@@H]3O)[C@@H](O)[C@H]2O)C=CC1
- CO2 (MNXM13; chebi:16526), CO2, charge 0, SMILES O=C=O
- NADP(+) (MNXM5; chebi:58349), C21H25N7O17P3, charge -3, SMILES NC(=O)C1=CC=C[N+]([C@@H]2O[C@H](COP(=O)([O-])OP(=O)([O-])OC[C@H]3O[C@@H](N4C=NC5=C4N=CN=C5N)[C@H](OP(=O)([O-])[O-])[C@@H]3O)[C@@H](O)[C@H]2O)=C1
- 6,8a-Seco-6,8a-deoxy-5-oxoavermectin ''1a'' aglycone (MNXM6943; chebi:190261), C34H48O7, charge 0, SMILES CCC(C)[C@H]1O[C@]2(C=C[C@@H]1C)C[C@@H]1C[C@@H](C/C=C(\C)[C@@H](O)[C@@H](C)/C=C/C=C(\C)[C@]3(O)CC(=O)C(C)=C[C@H]3C(=O)O1)O2
- CoA (MNXM727276; chebi:57287), C21H32N7O16P3S, charge -4, SMILES CC(C)(COP(=O)([O-])OP(=O)([O-])OC[C@H]1O[C@@H](N2C=NC3=C2N=CN=C3N)[C@H](O)[C@@H]1OP(=O)([O-])[O-])[C@@H](O)C(=O)NCCC(=O)NCCS
- H2O (WATER; mnx:WATER), H2O, charge 0, SMILES [H]O[H]

The same reaction in each source database:
- KEGG: 2-Methylbutanoyl-CoA + 5 Methylmalonyl-CoA + 7 Malonyl-CoA + 9 NADPH + 9 H+ <=> 6,8a-Seco-6,8a-deoxy-5-oxoavermectin ''1a'' aglycone + 12 CO2 + 13 CoA + 6 H2O + 9 NADP+
- ModelSEED: 9 NADPH + 21 H+ + 7 Malonyl-CoA + 2-Methylbutyryl-CoA + 5 Methylmalonyl-CoA = 6 H2O + 9 NADP + 13 CoA + 12 CO2 + 6,8a-Seco-6,8a-deoxy-5-oxoavermectin ''1a'' aglycone

Names: R06481

Source identifiers: KEGG R06481, ModelSEED rxn15624
MetaNetX MNXR110286
